Organism: Mycolicibacterium vanbaalenii (strain DSM 7251 / JCM 13017 / BCRC 16820 / KCTC 9966 / NRRL B-24157 / PYR-1) (Mycobacterium vanbaalenii)

Sub-pathway: dUMP from dCTP
Step 1 of 1: dCTP deaminase, dUMP-forming, gene dcd (Mvan_0589), UniProt A1T2M8, EC 3.5.4.30
  dCTP + 2 H2O = dUMP + NH4(+) + diphosphate [RHEA:19205]
  Function: Bifunctional enzyme that catalyzes both the deamination of dCTP to dUTP and the hydrolysis of dUTP to dUMP without releasing the toxic dUTP intermediate.
  Evidence for the pathway: by sequence model

Sub-pathway: dUMP from dCTP (dUTP route)
Step 2 of 2: Deoxyuridine 5'-triphosphate nucleotidohydrolase, gene dut (Mvan_2467), UniProt A1T7Y0, EC 3.6.1.23
  dUTP + H2O = dUMP + diphosphate + H(+) [RHEA:10248]
  Cofactors: Mg(2+)
  Evidence for the pathway: by sequence model

Pathway: dUMP biosynthesis (pyrimidine metabolism) in Mycolicibacterium vanbaalenii (strain DSM 7251 / JCM 13017 / BCRC 16820 / KCTC 9966 / NRRL B-24157 / PYR-1) (Mycobacterium vanbaalenii).
